Organism: Arabidopsis thaliana
EC: 2.8.1.7

Function
Catalyzes the removal of elemental sulfur from cysteine to produce alanine. Supplies the inorganic sulfur for iron-sulfur (Fe-S) clusters.

Reactions catalysed
L-Cysteine + an [L-cysteine desulfurase]-L-cysteine => L-Alanine + an [L-cysteine desulfurase] L-cysteine persulfide

Enzyme or complex: Cysteine desulfurase, mitochondrial (NIFS1, UniProt O49543)